Depletion, GSH leads to Increase, Reactive oxygen species
Key event relationship 2878, AOP-Wiki
Upstream event: Depletion, GSH
Downstream event: Increase, Reactive oxygen species

Taxa (evidence): fish (high), mammals (high)
Life stages: All life stages (high)
Sex: Unspecific (high)

Part of:
- Glutathione conjugation leading to reproductive dysfunction via oxidative stress (AOP 492)

Biological plausibility:
Biological plausibility for GSH depletion leading to ROS increase is rooted in the fact that this antioxidant is crucial to eliminate these reactive molecules from cells. When GSH is depleted from cytosol and mitochondria, there is an exaggerated accumulation of ROS, produced, mainly, by electron transport chain.

Empirical evidence:
Empirical evidence shows that this KER is commonly registered in several animal models, including vertebrates, and this is because it is conserved among taxa. Additionally, as expected, in vitro and in vivo data gathered for the three chosen compounds highlight that.
(Tirmenstein et al. 2000), analyzing the relation between GSH depletion and ROS production in rat hepatocyte suspensions exposed to 5 mM DEM, for a period of 4 h, noted that GSH is used up, leading to overproduction and hyperaccumulation of ROS in mitochondria.
Still in the same work, Tirmenstein et al. (2000) showed that at lower concentrations, DEM, an alkylating agent, does not interfere with ROS production, but it exhausts GSH at different levels, pointing up that decrease in GSH content is affected for that stressor at concentrations equal or lower to those that induce a rise in ROS levels. DEM at 0.1, 0.5, 1, 2.5 and 5 mM for five hours caused GSH depletion in hepatocytes at all concentrations in a dose-dependent manner. However, only 5 mM of the compound was able to consume GSH to the point that this antioxidant was kept below detection levels (4%) and led to overproduction of ROS.
In relation to ATZ, in PC12 cells (rat pheochromocytoma cell line), at 232 μM, the herbicide causes a decrease in GSH content followed by a rise in ROS levels after 24 h of exposure (Abarikwu et al. 2011). In in vivo models, ATZ-treated rat erythrocytes (300 mg/Kg body weight, daily) for 7, 14 and 21 days, displayed significant GSH consumption with concomitant increase in superoxide dismutase (SOD), catalase (CAT) and glutathione peroxidase (GPX) activities, which suggests a rise in ROS levels. And in BALB/c mice, ATZ doses (100, 200, or 400 mg/Kg body weight/daily) administered for 21 days led to a reduction in GSH content and increase of ROS levels in splenocytes in a dose-dependent manner (Gao et al. 2016).
These data are in accordance with two other studies carried out with other experimental models. Human neuroblastoma SH-SY5Y cells exposed to ATZ (0.3 mM) for 24 h displayed both a drop in GSH content as well as ROS overproduction (Abarikwu et al. 2011). Additionally, in zebrafish embryos exposed to atrazine at 0.1 mM for 96 h exhibited a decrease in GSH content followed by a rise in CAT enzyme activity, responsible for H2O2 scavenging, suggesting in this model that decrease in GSH content induces a rise in ROS levels (Adeyemi, da Cunha Martins-Junior, and Barbosa 2015).
This same response pattern is observed using Hg as a stressor. Cultured human bronchial epithelial cells (BEAS-2B cell line) exposed to mercury (II) chloride (2, 4, 6, and 8 ppm) for 24 h, and monitored every 3 h in order to measure GSH levels, displayed a decrease in GSH content at all concentrations from the third hour in a dose-dependent manner. A 60% drop in GSH content was kept constant during all exposure time at 8 ppm, whereas all other concentrations induced a constant diminishment of GSH content from 12 to 24 h post-exposure, but not that high. Likewise, a dose-dependent pattern of ROS generation was observed in BEAS-2B cell line, but only after 24 h of exposure. The authors still exposed these cells to 8 ppm of mercury (for 3, 6, 12 and 24 h) and noted a quick increase in ROS levels from 12 h of exposure on, but only after 24 h it was observed a noticeable increase in ROS levels – 3 times greater than the control group (Park and Park 2007).
The same response pattern in in vitro and in vivo models is found if GSH depletion is specifically stimulated for the inhibition of its de novo synthesis, revealing the direct causality among KEs. In HT-22 mouse hippocampal cell line submitted to 50 µM buthionine sulfoximine (BSO), a traditional GSH synthesis inhibitor, leads to glutathione depletion so that an initial increase in ROS levels takes place afterwards (Tan et al. 1998). (Armstrong et al. 2002) tracking GSH and ROS levels in human B lymphoma cell lines (PW) submitted to 1 mM BSO, for a long period of time (24, 48 and 72 h) concluded that GSH depletion is directly responsible for the increase of ROS levels and a drop in mitochondrial GSH content is a key factor for the exponential augmentation of these free radicals.
Corroborating these data, adult rats treated with BSO 20 and 30 mM, for 10 days, diligently, showed a reduction of, respectively, 44.25 % and 60.14 % of liver GSH content, while H2O2 levels underwent an augmentation of 42 and 60%, in that order (Ford et al. 2006).
Thus, from this overview of experimental data, it is noted that GSH depletion needs to happen previously in the course of time so that ROS production is triggered in cells and tissues and, besides that, the greater the depletion, the more pronounced the increase in ROS levels. In addition, this assessment reveals that upstream KE is affected by stressor in doses equal or lower to those that unleash downstream KE, as well as the upstream KE is more frequent than the downstream one in equivalent stress degrees. In addition, this provides robustness to dose, time and incidence concordances for this KER. Just as important, the relation is also quite conserved through several taxa (Trachootham et al. 2008).

Known modulating factors:
Modulating Factor (MF) | MF Specification | Effect(s) on the KER | Reference(s)
antioxidant | vitamin E | restores the activity of antioxidant enzymes | Singh, Sandhir, and Kiran 2010

Quantitative understanding:
The close relation between GSH depletion and increase in ROS levels is a well-established biological process, which is a result of diverse experimental evidence.

Response-response relationship:
Drop in GSH levels and increase in ROS generation changes cellular redox potential, which can be calculated by the Nernst equation (Han et al. 2006):
where Ecell is cell electrochemical voltage, Eo is the electromotive force, R is molar gas constant, T is the temperature in Kelvin, F is the Faraday constant, n is the number of electrons transferred in the reaction, and Q is [GSH]2/[GSSG].
If GSH levels drop until a certain threshold (~30 - 40% of depletion) in mitochondria, there is an excessive H2O2 release in cells (Han et al. 2006) and, hence, ROS exacerbation.

Time scale:
For HT22 cells exposed to 50 µM BSO (for 10 h), ROS production occurs in two phases: an initial slow increase for the first 6 h, followed by a much higher rate. The latter high rate of increase in ROS only starts after the cellular GSH levels drop to nearly zero (Tan et al. 1998).
Moreover, isolated rat hepatocyte suspensions exposed to DEM (0.5, 1, 2.5 and 5 mM) for 5 h reach maximum levels of GSH depletion after 1 h of exposure (Tirmenstein et al. 2000), whereas the maximum increase in ROS levels is observed only after four hours at the two highest concentrations of each depleter.
GSH has its levels reduced by more than 95% in PW cells after around 8 h of exposure to BSO and reacher maximum depletion level at 48 h, when mitochondrial GSH supplies become undetectable as well, whereas ROS levels undergo a slight increase only 24 h post-exposure and reaches maximum values after 60 h of treatment (Armstrong et al. 2002).

Taxonomic applicability:
Considering the empirical domain of the evidence, the GSH depletion leading to increased, reactive oxygen species is known to occur in fish and mammals, but, based on scientific reasoning, the biologically plausible domain of applicability can be eukaryotic organisms in general. It can be measured at any stage of life and in both male and female species.

References:
Tirmenstein, M. A., F. A. Nicholls-Grzemski, J. G. Zhang, and M. W. Fariss. 2000. “Glutathione Depletion and the Production of Reactive Oxygen Species in Isolated Hepatocyte Suspensions.” Chemico-Biological Interactions 127 (3): 201–17.
Abarikwu, Sunny O., Ebenezer O. Farombi, Mahendra P. Kashyap, and Aditya B. Pant. 2011. “Kolaviron Protects Apoptotic Cell Death in PC12 Cells Exposed to Atrazine.” Free Radical Research 45 (9): 1061–73.
Gao, Shuying, Zhichun Wang, Chonghua Zhang, Liming Jia, and Yang Zhang. 2016. “Oral Exposure to Atrazine Induces Oxidative Stress and Calcium Homeostasis Disruption in Spleen of Mice.” Oxidative Medicine and Cellular Longevity 2016 (November): 7978219.
Adeyemi, Joseph A., Airton da Cunha Martins-Junior, and Fernando Barbosa Jr. 2015. “Teratogenicity, Genotoxicity and Oxidative Stress in Zebrafish Embryos (Danio Rerio) Co-Exposed to Arsenic and Atrazine.” Comparative Biochemistry and Physiology. Toxicology & Pharmacology: CBP 172-173 (April): 7–12.
Park, Eun-Jung, and Kwangsik Park. 2007. “Induction of Reactive Oxygen Species and Apoptosis in BEAS-2B Cells by Mercuric Chloride.” Toxicology in Vitro: An International Journal Published in Association with BIBRA 21 (5): 789–94.
Tan, S., Y. Sagara, Y. Liu, P. Maher, and D. Schubert. 1998. “The Regulation of Reactive Oxygen Species Production during Programmed Cell Death.” The Journal of Cell Biology 141 (6): 1423–32.
Armstrong, J. S., K. K. Steinauer, B. Hornung, J. M. Irish, P. Lecane, G. W. Birrell, D. M. Peehl, and S. J. Knox. 2002. “Role of Glutathione Depletion and Reactive Oxygen Species Generation in Apoptotic Signaling in a Human B Lymphoma Cell Line.” Cell Death & Differentiation. https://doi.org/10.1038/sj.cdd.4400959.
Ford, Rebecca J., Drew A. Graham, Steven G. Denniss, Joe Quadrilatero, and James W. E. Rush. 2006. “Glutathione Depletion in Vivo Enhances Contraction and Attenuates Endothelium-Dependent Relaxation of Isolated Rat Aorta.” Free Radical Biology & Medicine 40 (4): 670–78.
Trachootham, Dunyaporn, Weiqin Lu, Marcia A. Ogasawara, Rivera-Del Valle Nilsa, and Peng Huang. 2008. “Redox Regulation of Cell Survival.” Antioxidants & Redox Signaling 10 (8): 1343–74.
Han, Derick, Naoko Hanawa, Behnam Saberi, and Neil Kaplowitz. 2006. “Mechanisms of Liver Injury. III. Role of Glutathione Redox Status in Liver Injury.” American Journal of Physiology. Gastrointestinal and Liver Physiology 291 (1): G1–7.
Singh, Mohan, Rajat Sandhir, and Ravi Kiran. 2010. “Oxidative Stress Induced by Atrazine in Rat Erythrocytes: Mitigating Effect of Vitamin E.” Toxicology Mechanisms and Methods 20 (3): 119–26.